Caption: Summary of hepatic metabolic perturbations associated with APAP-induced mitochondrial dysfunction and oxidative stress. Diagrammatic representations of the glycolysis pathway (a) and tricarboxylic acid cycle (b), as well as the methionine–homocysteine cycle and glutathione synthesis (c) are shown. Red shading depicts an APAP-induced elevation, while blue shading represents an APAP-induced depletion. Key d-3-HB, d-3-hydroxybutyrate (color figure online)
Paper: Comparative metabonomic analysis of hepatotoxicity induced by acetaminophen and its less toxic meta-isomer. Michael Kyriakides, et al. Arch Toxicol. 2016;90(12):3073-3085. PMC5104807, Fig. 5
Pathway figure: Summary of hepatic metabolic perturbations associated with APAP-induced mitochondrial dysfunction and oxidative stress
